Ligand: NVP-TAE 226
Type: synthetic organic

Targets:
1. Insulin-like growth factor I receptor [IGF1R] (inhibitor, inhibition; pIC50 6.8; human; PMID 17431114)
2. Insulin receptor [INSR] (inhibitor, inhibition; pIC50 7.2-7.6; human; PMID 17431114)
3. protein tyrosine kinase 2 [PTK2] (inhibitor, inhibition; pIC50 8.3; human; PMID 17219439, 17431114)
4. protein tyrosine kinase 2 beta [PTK2B] (inhibitor, inhibition; pIC50 8.3-8.7; human; PMID 17431114)